Pathway: (R)-adrenaline biosynthesis
Organism: Sus scrofa (Pig)

Class: Catecholamine biosynthesis

Sub-pathway: (R)-adrenaline from (R)-noradrenaline
Step 1 of 1: Phenylethanolamine N-methyltransferase, gene PNMT, UniProt Q06AU9, EC 2.1.1.28
  phenylethanolamine + S-adenosyl-L-methionine => N-methylphenylethanolamine + S-adenosyl-L-homocysteine + H(+) [RHEA:12176]
  (R)-noradrenaline + S-adenosyl-L-methionine => (R)-adrenaline + S-adenosyl-L-homocysteine + H(+) [RHEA:25269]
  (R)-normetanephrine + S-adenosyl-L-methionine => (R)-metanephrine + S-adenosyl-L-homocysteine + H(+) [RHEA:70683]
  (R)-octopamine + S-adenosyl-L-methionine => (R)-synephrine + S-adenosyl-L-homocysteine + H(+) [RHEA:70519]
  Evidence for the pathway: by similarity
